Relations of Homo sapiens BCAT2 in KEGG, through Pathway Commons
These relations were computed from reaction records, so a cited paper may support only one of the underlying steps.

BCAT2 catalyses a step that follows the step catalysed by AOC1; CAT; DDO; GGH; GMPR; GMPR2; KYAT3; LDHD; NFS1; NIT2; NPL; OPLAH; SUOX.
BCAT2 catalyses a step that precedes the step catalysed by AARS2; BBOX1; GLDC; GPX6; L2HGDH; PLOD1; PLOD2; PLOD3; TMLHE.